geniposide
Rattus norvegicus, Comparative Toxicogenomics Database, MeSH C007835

Geniposide results in increased expression of mRNA:
- Gstm1, Gstm2 (PMID 14646352)

Geniposide results in increased expression of protein:
- Gstm1, Gstm2 (PMID 14646352)

Geniposide results in increased secretion of protein:
- Il6, Tnf (PMID 31671698)

Interactions in context:
- geniposide inhibits the reaction [Palmitic Acid results in decreased phosphorylation of AKT1 protein] (PMID 22819839)
- geniposide inhibits the reaction [Palmitic Acid results in increased expression of and results in increased activity of CASP3 protein] (PMID 22819839)
- [geniposide co-treated with phellodendrine co-treated with magnoflorine co-treated with Chlorogenic Acid co-treated with crocin co-treated with Flavonoids co-treated with Berberine Alkaloids] inhibits the reaction [[COL2A1 protein co-treated with Freund's Adjuvant] results in decreased abundance of Amino Acids] (PMID 24709313)
- [geniposide co-treated with phellodendrine co-treated with magnoflorine co-treated with Chlorogenic Acid co-treated with crocin co-treated with Flavonoids co-treated with Berberine Alkaloids] inhibits the reaction [[COL2A1 protein co-treated with Freund's Adjuvant] results in decreased abundance of Pantothenic Acid] (PMID 24709313)
- [geniposide co-treated with phellodendrine co-treated with magnoflorine co-treated with Chlorogenic Acid co-treated with crocin co-treated with Flavonoids co-treated with Berberine Alkaloids] inhibits the reaction [[COL2A1 protein co-treated with Freund's Adjuvant] results in decreased abundance of phenylpyruvic acid] (PMID 24709313)
- [geniposide co-treated with phellodendrine co-treated with magnoflorine co-treated with Chlorogenic Acid co-treated with crocin co-treated with Flavonoids co-treated with Berberine Alkaloids] inhibits the reaction [[COL2A1 protein co-treated with Freund's Adjuvant] results in increased abundance of Allantoin] (PMID 24709313)
- [geniposide co-treated with phellodendrine co-treated with magnoflorine co-treated with Chlorogenic Acid co-treated with crocin co-treated with Flavonoids co-treated with Berberine Alkaloids] inhibits the reaction [[COL2A1 protein co-treated with Freund's Adjuvant] results in increased abundance of Amino Acids] (PMID 24709313)
- [geniposide co-treated with phellodendrine co-treated with magnoflorine co-treated with Chlorogenic Acid co-treated with crocin co-treated with Flavonoids co-treated with Berberine Alkaloids] inhibits the reaction [[COL2A1 protein co-treated with Freund's Adjuvant] results in increased abundance of Carnitine] (PMID 24709313)
- [geniposide co-treated with phellodendrine co-treated with magnoflorine co-treated with Chlorogenic Acid co-treated with crocin co-treated with Flavonoids co-treated with Berberine Alkaloids] inhibits the reaction [[COL2A1 protein co-treated with Freund's Adjuvant] results in increased abundance of Citric Acid] (PMID 24709313)
- [geniposide co-treated with phellodendrine co-treated with magnoflorine co-treated with Chlorogenic Acid co-treated with crocin co-treated with Flavonoids co-treated with Berberine Alkaloids] inhibits the reaction [[COL2A1 protein co-treated with Freund's Adjuvant] results in increased abundance of Creatine] (PMID 24709313)
- [geniposide co-treated with phellodendrine co-treated with magnoflorine co-treated with Chlorogenic Acid co-treated with crocin co-treated with Flavonoids co-treated with Berberine Alkaloids] inhibits the reaction [[COL2A1 protein co-treated with Freund's Adjuvant] results in increased abundance of Creatinine] (PMID 24709313)
- [geniposide co-treated with phellodendrine co-treated with magnoflorine co-treated with Chlorogenic Acid co-treated with crocin co-treated with Flavonoids co-treated with Berberine Alkaloids] inhibits the reaction [[COL2A1 protein co-treated with Freund's Adjuvant] results in increased abundance of phenylacetylglycine] (PMID 24709313)
- [geniposide co-treated with phellodendrine co-treated with magnoflorine co-treated with Chlorogenic Acid co-treated with crocin co-treated with Flavonoids co-treated with Berberine Alkaloids] inhibits the reaction [[COL2A1 protein co-treated with Freund's Adjuvant] results in increased abundance of Succinic Acid] (PMID 24709313)
- [geniposide co-treated with phellodendrine co-treated with magnoflorine co-treated with Chlorogenic Acid co-treated with crocin co-treated with Flavonoids co-treated with Berberine Alkaloids] inhibits the reaction [[COL2A1 protein co-treated with Freund's Adjuvant] results in increased abundance of Uric Acid] (PMID 24709313)
- [geniposide co-treated with phellodendrine co-treated with magnoflorine co-treated with Chlorogenic Acid co-treated with crocin co-treated with Flavonoids co-treated with Berberine Alkaloids] inhibits the reaction [[COL2A1 protein co-treated with Freund's Adjuvant] results in increased abundance of Uridine] (PMID 24709313)
- [geniposide co-treated with phellodendrine co-treated with magnoflorine co-treated with Chlorogenic Acid co-treated with crocin co-treated with Flavonoids co-treated with Berberine Alkaloids] inhibits the reaction [[COL2A1 protein co-treated with Freund's Adjuvant] results in increased secretion of IL1B protein] (PMID 24709313)
- geniposide inhibits the reaction [Palmitic Acid results in decreased phosphorylation of FOXO1 protein] (PMID 22819839)
- geniposide inhibits the reaction [Palmitic Acid results in decreased expression of PDX1 protein] (PMID 22819839)

Effects on cell and tissue processes:
- [Cullen corylifolium extract affects intestinal absorption] which results in increased uptake of geniposide, in Intestines (PMID 24914900)
- geniposide affects negative regulation of mitotic cell cycle, in Liver, Cell Line (PMID 31671698)
- geniposide results in increased positive regulation of apoptotic process, in Liver, Cell Line (PMID 31671698)
- [notoginsenoside R1 results in increased positive regulation of intestinal absorption] which results in increased uptake of geniposide, in Intestines (PMID 22561891)
- [Verapamil results in increased positive regulation of intestinal absorption] which results in increased uptake of geniposide, in Intestines (PMID 22561891)
